CL 218872
Macaca mulatta, Comparative Toxicogenomics Database, MeSH C021604

Interactions in context:
- CL 218872 binds to and results in increased activity of GABRA1 protein (PMID 16378217)
